Hdac4: innate immunity interactions
Curated in InnateDB. Organism: Mus musculus.

- Dnajb6 interacts with Hdac4 (physical association). anti bait coimmunoprecipitation, skeletal muscle myoblast, myoblast cell line, PMID 16260608; affinity chromatography technology, PMID 16260608
- Hdac4 interacts with Alpl (physical association; Alpl dna). chromatin immunoprecipitation assay, fibroblast, embryonic fibroblast cell line, PMID 22270475
- Hdac4 physically interacts with Stat3 (physical interaction). chromatin immunoprecipitation assays, fibroblast, PMID 18065416